4-(5-benzo(1,3)dioxol-5-yl-4-pyridin-2-yl-1H-imidazol-2-yl)benzamide (part 31 of 119)
Homo sapiens, Comparative Toxicogenomics Database, MeSH C459179

- [NOG protein co-treated with Valproic Acid co-treated with dorsomorphin co-treated with 4-(5-benzo(1,3)dioxol-5-yl-4-pyridin-2-yl-1H-imidazol-2-yl)benzamide] results in increased expression of EIF4EBP1 mRNA (PMID 27188386)
- [LDN 193189 co-treated with 4-(5-benzo(1,3)dioxol-5-yl-4-pyridin-2-yl-1H-imidazol-2-yl)benzamide co-treated with FGF2 protein] results in decreased expression of EIF4H protein (PMID 37664457)
- [NOG protein co-treated with methylmercuric chloride co-treated with dorsomorphin co-treated with 4-(5-benzo(1,3)dioxol-5-yl-4-pyridin-2-yl-1H-imidazol-2-yl)benzamide] results in increased expression of EIF5 mRNA (PMID 27188386)
- [NOG protein co-treated with trichostatin A co-treated with dorsomorphin co-treated with 4-(5-benzo(1,3)dioxol-5-yl-4-pyridin-2-yl-1H-imidazol-2-yl)benzamide] results in increased expression of EIF5A mRNA (PMID 27188386)
- [NOG protein co-treated with Valproic Acid co-treated with dorsomorphin co-treated with 4-(5-benzo(1,3)dioxol-5-yl-4-pyridin-2-yl-1H-imidazol-2-yl)benzamide] results in increased expression of EIF5A mRNA (PMID 27188386)
- [NOG protein co-treated with Phenylmercuric Acetate co-treated with dorsomorphin co-treated with 4-(5-benzo(1,3)dioxol-5-yl-4-pyridin-2-yl-1H-imidazol-2-yl)benzamide] results in decreased expression of EIF5A2 mRNA (PMID 27188386)
- [LDN 193189 co-treated with 4-(5-benzo(1,3)dioxol-5-yl-4-pyridin-2-yl-1H-imidazol-2-yl)benzamide co-treated with FGF2 protein] results in decreased expression of EIF5B protein (PMID 37664457)
- [LDN 193189 co-treated with 4-(5-benzo(1,3)dioxol-5-yl-4-pyridin-2-yl-1H-imidazol-2-yl)benzamide co-treated with FGF2 protein] results in decreased expression of ELAC2 protein (PMID 37664457)
- [NOG protein co-treated with Phenylmercuric Acetate co-treated with dorsomorphin co-treated with 4-(5-benzo(1,3)dioxol-5-yl-4-pyridin-2-yl-1H-imidazol-2-yl)benzamide] results in decreased expression of ELAPOR2 mRNA (PMID 27188386)
- [LDN 193189 co-treated with 4-(5-benzo(1,3)dioxol-5-yl-4-pyridin-2-yl-1H-imidazol-2-yl)benzamide co-treated with FGF2 protein] results in increased expression of ELAVL1 protein (PMID 37664457)
- [NOG protein co-treated with trichostatin A co-treated with dorsomorphin co-treated with 4-(5-benzo(1,3)dioxol-5-yl-4-pyridin-2-yl-1H-imidazol-2-yl)benzamide] results in decreased expression of ELAVL1 mRNA (PMID 27188386)
- [NOG protein co-treated with entinostat co-treated with dorsomorphin co-treated with 4-(5-benzo(1,3)dioxol-5-yl-4-pyridin-2-yl-1H-imidazol-2-yl)benzamide] results in increased expression of ELAVL3 mRNA (PMID 27188386)
- [NOG protein co-treated with Valproic Acid co-treated with dorsomorphin co-treated with 4-(5-benzo(1,3)dioxol-5-yl-4-pyridin-2-yl-1H-imidazol-2-yl)benzamide] results in increased expression of ELAVL3 mRNA (PMID 27188386)
- [NOG protein co-treated with Panobinostat co-treated with dorsomorphin co-treated with 4-(5-benzo(1,3)dioxol-5-yl-4-pyridin-2-yl-1H-imidazol-2-yl)benzamide] results in increased expression of ELF1 mRNA (PMID 27188386)
- [NOG protein co-treated with Phenylmercuric Acetate co-treated with dorsomorphin co-treated with 4-(5-benzo(1,3)dioxol-5-yl-4-pyridin-2-yl-1H-imidazol-2-yl)benzamide] results in increased expression of ELF1 mRNA (PMID 27188386)
- [NOG protein co-treated with trichostatin A co-treated with dorsomorphin co-treated with 4-(5-benzo(1,3)dioxol-5-yl-4-pyridin-2-yl-1H-imidazol-2-yl)benzamide] results in increased expression of ELF1 mRNA (PMID 27188386)
- [NOG protein co-treated with Valproic Acid co-treated with dorsomorphin co-treated with 4-(5-benzo(1,3)dioxol-5-yl-4-pyridin-2-yl-1H-imidazol-2-yl)benzamide] results in increased expression of ELF1 mRNA (PMID 27188386)
- [NOG protein co-treated with entinostat co-treated with dorsomorphin co-treated with 4-(5-benzo(1,3)dioxol-5-yl-4-pyridin-2-yl-1H-imidazol-2-yl)benzamide] results in increased expression of ELF3 mRNA (PMID 27188386)
- [NOG protein co-treated with mercuric bromide co-treated with dorsomorphin co-treated with 4-(5-benzo(1,3)dioxol-5-yl-4-pyridin-2-yl-1H-imidazol-2-yl)benzamide] results in increased expression of ELF3 mRNA (PMID 27188386)
- [NOG protein co-treated with Panobinostat co-treated with dorsomorphin co-treated with 4-(5-benzo(1,3)dioxol-5-yl-4-pyridin-2-yl-1H-imidazol-2-yl)benzamide] results in increased expression of ELF3 mRNA (PMID 27188386)
- [NOG protein co-treated with Phenylmercuric Acetate co-treated with dorsomorphin co-treated with 4-(5-benzo(1,3)dioxol-5-yl-4-pyridin-2-yl-1H-imidazol-2-yl)benzamide] results in increased expression of ELF3 mRNA (PMID 27188386)
- [NOG protein co-treated with trichostatin A co-treated with dorsomorphin co-treated with 4-(5-benzo(1,3)dioxol-5-yl-4-pyridin-2-yl-1H-imidazol-2-yl)benzamide] results in increased expression of ELF3 mRNA (PMID 27188386)
- [NOG protein co-treated with Valproic Acid co-treated with dorsomorphin co-treated with 4-(5-benzo(1,3)dioxol-5-yl-4-pyridin-2-yl-1H-imidazol-2-yl)benzamide] results in increased expression of ELF3 mRNA (PMID 27188386)
- [NOG protein co-treated with entinostat co-treated with dorsomorphin co-treated with 4-(5-benzo(1,3)dioxol-5-yl-4-pyridin-2-yl-1H-imidazol-2-yl)benzamide] results in increased expression of ELF4 mRNA (PMID 27188386)
- [NOG protein co-treated with mercuric bromide co-treated with dorsomorphin co-treated with 4-(5-benzo(1,3)dioxol-5-yl-4-pyridin-2-yl-1H-imidazol-2-yl)benzamide] results in increased expression of ELF4 mRNA (PMID 27188386)
- [NOG protein co-treated with Phenylmercuric Acetate co-treated with dorsomorphin co-treated with 4-(5-benzo(1,3)dioxol-5-yl-4-pyridin-2-yl-1H-imidazol-2-yl)benzamide] results in increased expression of ELF4 mRNA (PMID 27188386)
- [NOG protein co-treated with Valproic Acid co-treated with dorsomorphin co-treated with 4-(5-benzo(1,3)dioxol-5-yl-4-pyridin-2-yl-1H-imidazol-2-yl)benzamide] results in increased expression of ELF4 mRNA (PMID 27188386)
- [NOG protein co-treated with mercuric bromide co-treated with dorsomorphin co-treated with 4-(5-benzo(1,3)dioxol-5-yl-4-pyridin-2-yl-1H-imidazol-2-yl)benzamide] results in increased expression of ELF5 mRNA (PMID 27188386)
- [NOG protein co-treated with Panobinostat co-treated with dorsomorphin co-treated with 4-(5-benzo(1,3)dioxol-5-yl-4-pyridin-2-yl-1H-imidazol-2-yl)benzamide] results in increased expression of ELF5 mRNA (PMID 27188386)
- [NOG protein co-treated with Phenylmercuric Acetate co-treated with dorsomorphin co-treated with 4-(5-benzo(1,3)dioxol-5-yl-4-pyridin-2-yl-1H-imidazol-2-yl)benzamide] results in increased expression of ELF5 mRNA (PMID 27188386)
- [NOG protein co-treated with trichostatin A co-treated with dorsomorphin co-treated with 4-(5-benzo(1,3)dioxol-5-yl-4-pyridin-2-yl-1H-imidazol-2-yl)benzamide] results in increased expression of ELF5 mRNA (PMID 27188386)
- [NOG protein co-treated with Valproic Acid co-treated with dorsomorphin co-treated with 4-(5-benzo(1,3)dioxol-5-yl-4-pyridin-2-yl-1H-imidazol-2-yl)benzamide] results in increased expression of ELF5 mRNA (PMID 27188386)
- [NOG protein co-treated with Phenylmercuric Acetate co-treated with dorsomorphin co-treated with 4-(5-benzo(1,3)dioxol-5-yl-4-pyridin-2-yl-1H-imidazol-2-yl)benzamide] results in decreased expression of ELFN2 mRNA (PMID 27188386)
- [NOG protein co-treated with entinostat co-treated with dorsomorphin co-treated with 4-(5-benzo(1,3)dioxol-5-yl-4-pyridin-2-yl-1H-imidazol-2-yl)benzamide] results in increased expression of ELK3 mRNA (PMID 27188386)
- [NOG protein co-treated with mercuric bromide co-treated with dorsomorphin co-treated with 4-(5-benzo(1,3)dioxol-5-yl-4-pyridin-2-yl-1H-imidazol-2-yl)benzamide] results in increased expression of ELK3 mRNA (PMID 27188386)
- [NOG protein co-treated with methylmercuric chloride co-treated with dorsomorphin co-treated with 4-(5-benzo(1,3)dioxol-5-yl-4-pyridin-2-yl-1H-imidazol-2-yl)benzamide] results in increased expression of ELK3 mRNA (PMID 27188386)
- [NOG protein co-treated with Panobinostat co-treated with dorsomorphin co-treated with 4-(5-benzo(1,3)dioxol-5-yl-4-pyridin-2-yl-1H-imidazol-2-yl)benzamide] results in increased expression of ELK3 mRNA (PMID 27188386)
- [NOG protein co-treated with Phenylmercuric Acetate co-treated with dorsomorphin co-treated with 4-(5-benzo(1,3)dioxol-5-yl-4-pyridin-2-yl-1H-imidazol-2-yl)benzamide] results in increased expression of ELK3 mRNA (PMID 27188386)
- [NOG protein co-treated with trichostatin A co-treated with dorsomorphin co-treated with 4-(5-benzo(1,3)dioxol-5-yl-4-pyridin-2-yl-1H-imidazol-2-yl)benzamide] results in increased expression of ELK3 mRNA (PMID 27188386)
- [NOG protein co-treated with Valproic Acid co-treated with dorsomorphin co-treated with 4-(5-benzo(1,3)dioxol-5-yl-4-pyridin-2-yl-1H-imidazol-2-yl)benzamide] results in increased expression of ELK3 mRNA (PMID 27188386)
- [NOG protein co-treated with Vorinostat co-treated with dorsomorphin co-treated with 4-(5-benzo(1,3)dioxol-5-yl-4-pyridin-2-yl-1H-imidazol-2-yl)benzamide] results in increased expression of ELK3 mRNA (PMID 27188386)
- [NOG protein co-treated with Phenylmercuric Acetate co-treated with dorsomorphin co-treated with 4-(5-benzo(1,3)dioxol-5-yl-4-pyridin-2-yl-1H-imidazol-2-yl)benzamide] results in decreased expression of ELK4 mRNA (PMID 27188386)
- [NOG protein co-treated with Valproic Acid co-treated with dorsomorphin co-treated with 4-(5-benzo(1,3)dioxol-5-yl-4-pyridin-2-yl-1H-imidazol-2-yl)benzamide] results in decreased expression of ELK4 mRNA (PMID 27188386)
- [NOG protein co-treated with Phenylmercuric Acetate co-treated with dorsomorphin co-treated with 4-(5-benzo(1,3)dioxol-5-yl-4-pyridin-2-yl-1H-imidazol-2-yl)benzamide] results in increased expression of ELL2 mRNA (PMID 27188386)
- [NOG protein co-treated with Valproic Acid co-treated with dorsomorphin co-treated with 4-(5-benzo(1,3)dioxol-5-yl-4-pyridin-2-yl-1H-imidazol-2-yl)benzamide] results in increased expression of ELL2 mRNA (PMID 27188386)
- [NOG protein co-treated with Phenylmercuric Acetate co-treated with dorsomorphin co-treated with 4-(5-benzo(1,3)dioxol-5-yl-4-pyridin-2-yl-1H-imidazol-2-yl)benzamide] results in increased expression of ELMO1 mRNA (PMID 27188386)
- [NOG protein co-treated with belinostat co-treated with dorsomorphin co-treated with 4-(5-benzo(1,3)dioxol-5-yl-4-pyridin-2-yl-1H-imidazol-2-yl)benzamide] results in increased expression of ELMOD1 mRNA (PMID 27188386)
- [NOG protein co-treated with entinostat co-treated with dorsomorphin co-treated with 4-(5-benzo(1,3)dioxol-5-yl-4-pyridin-2-yl-1H-imidazol-2-yl)benzamide] results in increased expression of ELMOD1 mRNA (PMID 27188386)
- [NOG protein co-treated with mercuric bromide co-treated with dorsomorphin co-treated with 4-(5-benzo(1,3)dioxol-5-yl-4-pyridin-2-yl-1H-imidazol-2-yl)benzamide] results in increased expression of ELMOD1 mRNA (PMID 27188386)
- [NOG protein co-treated with Panobinostat co-treated with dorsomorphin co-treated with 4-(5-benzo(1,3)dioxol-5-yl-4-pyridin-2-yl-1H-imidazol-2-yl)benzamide] results in increased expression of ELMOD1 mRNA (PMID 27188386)
- [NOG protein co-treated with trichostatin A co-treated with dorsomorphin co-treated with 4-(5-benzo(1,3)dioxol-5-yl-4-pyridin-2-yl-1H-imidazol-2-yl)benzamide] results in increased expression of ELMOD1 mRNA (PMID 27188386)
- [NOG protein co-treated with Valproic Acid co-treated with dorsomorphin co-treated with 4-(5-benzo(1,3)dioxol-5-yl-4-pyridin-2-yl-1H-imidazol-2-yl)benzamide] results in increased expression of ELMOD1 mRNA (PMID 27188386)
- [NOG protein co-treated with Phenylmercuric Acetate co-treated with dorsomorphin co-treated with 4-(5-benzo(1,3)dioxol-5-yl-4-pyridin-2-yl-1H-imidazol-2-yl)benzamide] results in increased expression of ELMOD2 mRNA (PMID 27188386)
- [NOG protein co-treated with Valproic Acid co-treated with dorsomorphin co-treated with 4-(5-benzo(1,3)dioxol-5-yl-4-pyridin-2-yl-1H-imidazol-2-yl)benzamide] results in increased expression of ELOA mRNA (PMID 27188386)
- [NOG protein co-treated with Phenylmercuric Acetate co-treated with dorsomorphin co-treated with 4-(5-benzo(1,3)dioxol-5-yl-4-pyridin-2-yl-1H-imidazol-2-yl)benzamide] results in increased expression of ELOC mRNA (PMID 27188386)
- [NOG protein co-treated with Phenylmercuric Acetate co-treated with dorsomorphin co-treated with 4-(5-benzo(1,3)dioxol-5-yl-4-pyridin-2-yl-1H-imidazol-2-yl)benzamide] results in increased expression of ELOVL1 mRNA (PMID 27188386)
- [NOG protein co-treated with Valproic Acid co-treated with dorsomorphin co-treated with 4-(5-benzo(1,3)dioxol-5-yl-4-pyridin-2-yl-1H-imidazol-2-yl)benzamide] results in increased expression of ELOVL1 mRNA (PMID 27188386)
- [NOG protein co-treated with belinostat co-treated with dorsomorphin co-treated with 4-(5-benzo(1,3)dioxol-5-yl-4-pyridin-2-yl-1H-imidazol-2-yl)benzamide] results in decreased expression of ELOVL2 mRNA (PMID 27188386)
- [NOG protein co-treated with Panobinostat co-treated with dorsomorphin co-treated with 4-(5-benzo(1,3)dioxol-5-yl-4-pyridin-2-yl-1H-imidazol-2-yl)benzamide] results in decreased expression of ELOVL2 mRNA (PMID 27188386)
- [NOG protein co-treated with Phenylmercuric Acetate co-treated with dorsomorphin co-treated with 4-(5-benzo(1,3)dioxol-5-yl-4-pyridin-2-yl-1H-imidazol-2-yl)benzamide] results in decreased expression of ELOVL2 mRNA (PMID 27188386)
- [NOG protein co-treated with trichostatin A co-treated with dorsomorphin co-treated with 4-(5-benzo(1,3)dioxol-5-yl-4-pyridin-2-yl-1H-imidazol-2-yl)benzamide] results in decreased expression of ELOVL2 mRNA (PMID 27188386)
- [NOG protein co-treated with trichostatin A co-treated with dorsomorphin co-treated with 4-(5-benzo(1,3)dioxol-5-yl-4-pyridin-2-yl-1H-imidazol-2-yl)benzamide] results in decreased expression of ELOVL4 mRNA (PMID 27188386)
- [NOG protein co-treated with Phenylmercuric Acetate co-treated with dorsomorphin co-treated with 4-(5-benzo(1,3)dioxol-5-yl-4-pyridin-2-yl-1H-imidazol-2-yl)benzamide] results in decreased expression of ELOVL5 mRNA (PMID 27188386)
- [NOG protein co-treated with Phenylmercuric Acetate co-treated with dorsomorphin co-treated with 4-(5-benzo(1,3)dioxol-5-yl-4-pyridin-2-yl-1H-imidazol-2-yl)benzamide] results in increased expression of ELOVL7 mRNA (PMID 27188386)
- [NOG protein co-treated with entinostat co-treated with dorsomorphin co-treated with 4-(5-benzo(1,3)dioxol-5-yl-4-pyridin-2-yl-1H-imidazol-2-yl)benzamide] results in decreased expression of ELP4 mRNA (PMID 27188386)
- [NOG protein co-treated with Panobinostat co-treated with dorsomorphin co-treated with 4-(5-benzo(1,3)dioxol-5-yl-4-pyridin-2-yl-1H-imidazol-2-yl)benzamide] results in decreased expression of ELP4 mRNA (PMID 27188386)
- [NOG protein co-treated with Phenylmercuric Acetate co-treated with dorsomorphin co-treated with 4-(5-benzo(1,3)dioxol-5-yl-4-pyridin-2-yl-1H-imidazol-2-yl)benzamide] results in decreased expression of ELP4 mRNA (PMID 27188386)
- [NOG protein co-treated with trichostatin A co-treated with dorsomorphin co-treated with 4-(5-benzo(1,3)dioxol-5-yl-4-pyridin-2-yl-1H-imidazol-2-yl)benzamide] results in decreased expression of ELP4 mRNA (PMID 27188386)
- [NOG protein co-treated with Valproic Acid co-treated with dorsomorphin co-treated with 4-(5-benzo(1,3)dioxol-5-yl-4-pyridin-2-yl-1H-imidazol-2-yl)benzamide] results in decreased expression of ELP4 mRNA (PMID 27188386)
- [NOG protein co-treated with Valproic Acid co-treated with dorsomorphin co-treated with 4-(5-benzo(1,3)dioxol-5-yl-4-pyridin-2-yl-1H-imidazol-2-yl)benzamide] results in increased expression of ELP6 mRNA (PMID 27188386)
- [LDN 193189 co-treated with 4-(5-benzo(1,3)dioxol-5-yl-4-pyridin-2-yl-1H-imidazol-2-yl)benzamide co-treated with FGF2 protein] results in decreased expression of EMC1 protein (PMID 37664457)
- [LDN 193189 co-treated with 4-(5-benzo(1,3)dioxol-5-yl-4-pyridin-2-yl-1H-imidazol-2-yl)benzamide co-treated with FGF2 protein] results in decreased expression of EMD protein (PMID 37664457)
- [NOG protein co-treated with Phenylmercuric Acetate co-treated with dorsomorphin co-treated with 4-(5-benzo(1,3)dioxol-5-yl-4-pyridin-2-yl-1H-imidazol-2-yl)benzamide] results in increased expression of EME2 mRNA (PMID 27188386)
- [LDN 193189 co-treated with 4-(5-benzo(1,3)dioxol-5-yl-4-pyridin-2-yl-1H-imidazol-2-yl)benzamide co-treated with FGF2 protein] results in decreased expression of EMG1 protein (PMID 37664457)
- [NOG protein co-treated with Phenylmercuric Acetate co-treated with dorsomorphin co-treated with 4-(5-benzo(1,3)dioxol-5-yl-4-pyridin-2-yl-1H-imidazol-2-yl)benzamide] results in increased expression of EMILIN2 mRNA (PMID 27188386)
- [NOG protein co-treated with Panobinostat co-treated with dorsomorphin co-treated with 4-(5-benzo(1,3)dioxol-5-yl-4-pyridin-2-yl-1H-imidazol-2-yl)benzamide] results in decreased expression of EMILIN3 mRNA (PMID 27188386)
- [NOG protein co-treated with Phenylmercuric Acetate co-treated with dorsomorphin co-treated with 4-(5-benzo(1,3)dioxol-5-yl-4-pyridin-2-yl-1H-imidazol-2-yl)benzamide] results in decreased expression of EMILIN3 mRNA (PMID 27188386)
- [NOG protein co-treated with Vorinostat co-treated with dorsomorphin co-treated with 4-(5-benzo(1,3)dioxol-5-yl-4-pyridin-2-yl-1H-imidazol-2-yl)benzamide] results in decreased expression of EMILIN3 mRNA (PMID 27188386)
- [NOG protein co-treated with Phenylmercuric Acetate co-treated with dorsomorphin co-treated with 4-(5-benzo(1,3)dioxol-5-yl-4-pyridin-2-yl-1H-imidazol-2-yl)benzamide] results in decreased expression of EML4 mRNA (PMID 27188386)
- [NOG protein co-treated with trichostatin A co-treated with dorsomorphin co-treated with 4-(5-benzo(1,3)dioxol-5-yl-4-pyridin-2-yl-1H-imidazol-2-yl)benzamide] results in increased expression of EML4 mRNA (PMID 27188386)
- [NOG protein co-treated with Valproic Acid co-treated with dorsomorphin co-treated with 4-(5-benzo(1,3)dioxol-5-yl-4-pyridin-2-yl-1H-imidazol-2-yl)benzamide] results in increased expression of EML4 mRNA (PMID 27188386)
- [NOG protein co-treated with Valproic Acid co-treated with dorsomorphin co-treated with 4-(5-benzo(1,3)dioxol-5-yl-4-pyridin-2-yl-1H-imidazol-2-yl)benzamide] results in increased expression of EML6 mRNA (PMID 27188386)
- [NOG protein co-treated with Panobinostat co-treated with dorsomorphin co-treated with 4-(5-benzo(1,3)dioxol-5-yl-4-pyridin-2-yl-1H-imidazol-2-yl)benzamide] results in increased expression of EMP1 mRNA (PMID 27188386)
- [NOG protein co-treated with Phenylmercuric Acetate co-treated with dorsomorphin co-treated with 4-(5-benzo(1,3)dioxol-5-yl-4-pyridin-2-yl-1H-imidazol-2-yl)benzamide] results in increased expression of EMP1 mRNA (PMID 27188386)
- [NOG protein co-treated with trichostatin A co-treated with dorsomorphin co-treated with 4-(5-benzo(1,3)dioxol-5-yl-4-pyridin-2-yl-1H-imidazol-2-yl)benzamide] results in increased expression of EMP1 mRNA (PMID 27188386)
- [NOG protein co-treated with Vorinostat co-treated with dorsomorphin co-treated with 4-(5-benzo(1,3)dioxol-5-yl-4-pyridin-2-yl-1H-imidazol-2-yl)benzamide] results in increased expression of EMP1 mRNA (PMID 27188386)
- [NOG protein co-treated with Phenylmercuric Acetate co-treated with dorsomorphin co-treated with 4-(5-benzo(1,3)dioxol-5-yl-4-pyridin-2-yl-1H-imidazol-2-yl)benzamide] results in decreased expression of EMP2 mRNA (PMID 27188386)
- [NOG protein co-treated with Valproic Acid co-treated with dorsomorphin co-treated with 4-(5-benzo(1,3)dioxol-5-yl-4-pyridin-2-yl-1H-imidazol-2-yl)benzamide] results in increased expression of EMP2 mRNA (PMID 27188386)
- [NOG protein co-treated with entinostat co-treated with dorsomorphin co-treated with 4-(5-benzo(1,3)dioxol-5-yl-4-pyridin-2-yl-1H-imidazol-2-yl)benzamide] results in decreased expression of EMSY mRNA (PMID 27188386)
- [NOG protein co-treated with Phenylmercuric Acetate co-treated with dorsomorphin co-treated with 4-(5-benzo(1,3)dioxol-5-yl-4-pyridin-2-yl-1H-imidazol-2-yl)benzamide] results in decreased expression of EMSY mRNA (PMID 27188386)
- [NOG protein co-treated with trichostatin A co-treated with dorsomorphin co-treated with 4-(5-benzo(1,3)dioxol-5-yl-4-pyridin-2-yl-1H-imidazol-2-yl)benzamide] results in decreased expression of EMSY mRNA (PMID 27188386)
- [NOG protein co-treated with Valproic Acid co-treated with dorsomorphin co-treated with 4-(5-benzo(1,3)dioxol-5-yl-4-pyridin-2-yl-1H-imidazol-2-yl)benzamide] results in decreased expression of EMSY mRNA (PMID 27188386)
- [NOG protein co-treated with Phenylmercuric Acetate co-treated with dorsomorphin co-treated with 4-(5-benzo(1,3)dioxol-5-yl-4-pyridin-2-yl-1H-imidazol-2-yl)benzamide] results in decreased expression of EMX2 mRNA (PMID 27188386)
- [NOG protein co-treated with trichostatin A co-treated with dorsomorphin co-treated with 4-(5-benzo(1,3)dioxol-5-yl-4-pyridin-2-yl-1H-imidazol-2-yl)benzamide] results in decreased expression of EMX2 mRNA (PMID 27188386)
- [NOG protein co-treated with Valproic Acid co-treated with dorsomorphin co-treated with 4-(5-benzo(1,3)dioxol-5-yl-4-pyridin-2-yl-1H-imidazol-2-yl)benzamide] results in decreased expression of EMX2 mRNA (PMID 27188386)
- [NOG protein co-treated with Phenylmercuric Acetate co-treated with dorsomorphin co-treated with 4-(5-benzo(1,3)dioxol-5-yl-4-pyridin-2-yl-1H-imidazol-2-yl)benzamide] results in decreased expression of EMX2OS mRNA (PMID 27188386)
- [NOG protein co-treated with trichostatin A co-treated with dorsomorphin co-treated with 4-(5-benzo(1,3)dioxol-5-yl-4-pyridin-2-yl-1H-imidazol-2-yl)benzamide] results in decreased expression of EMX2OS mRNA (PMID 27188386)
- [NOG protein co-treated with Valproic Acid co-treated with dorsomorphin co-treated with 4-(5-benzo(1,3)dioxol-5-yl-4-pyridin-2-yl-1H-imidazol-2-yl)benzamide] results in decreased expression of EMX2OS mRNA (PMID 27188386)
- [NOG protein co-treated with Phenylmercuric Acetate co-treated with dorsomorphin co-treated with 4-(5-benzo(1,3)dioxol-5-yl-4-pyridin-2-yl-1H-imidazol-2-yl)benzamide] results in decreased expression of ENAH mRNA (PMID 27188386)
- [NOG protein co-treated with trichostatin A co-treated with dorsomorphin co-treated with 4-(5-benzo(1,3)dioxol-5-yl-4-pyridin-2-yl-1H-imidazol-2-yl)benzamide] results in decreased expression of ENAH mRNA (PMID 27188386)
- [NOG protein co-treated with Valproic Acid co-treated with dorsomorphin co-treated with 4-(5-benzo(1,3)dioxol-5-yl-4-pyridin-2-yl-1H-imidazol-2-yl)benzamide] results in decreased expression of ENAH mRNA (PMID 27188386)
- [NOG protein co-treated with Phenylmercuric Acetate co-treated with dorsomorphin co-treated with 4-(5-benzo(1,3)dioxol-5-yl-4-pyridin-2-yl-1H-imidazol-2-yl)benzamide] results in decreased expression of ENC1 mRNA (PMID 27188386)
- [NOG protein co-treated with trichostatin A co-treated with dorsomorphin co-treated with 4-(5-benzo(1,3)dioxol-5-yl-4-pyridin-2-yl-1H-imidazol-2-yl)benzamide] results in increased expression of ENC1 mRNA (PMID 27188386)
- [NOG protein co-treated with Phenylmercuric Acetate co-treated with dorsomorphin co-treated with 4-(5-benzo(1,3)dioxol-5-yl-4-pyridin-2-yl-1H-imidazol-2-yl)benzamide] results in increased expression of ENDOD1 mRNA (PMID 27188386)
- [NOG protein co-treated with Valproic Acid co-treated with dorsomorphin co-treated with 4-(5-benzo(1,3)dioxol-5-yl-4-pyridin-2-yl-1H-imidazol-2-yl)benzamide] results in increased expression of ENDOG mRNA (PMID 27188386)
- [NOG protein co-treated with Phenylmercuric Acetate co-treated with dorsomorphin co-treated with 4-(5-benzo(1,3)dioxol-5-yl-4-pyridin-2-yl-1H-imidazol-2-yl)benzamide] results in decreased expression of ENHO mRNA (PMID 27188386)
- [LDN 193189 co-treated with 4-(5-benzo(1,3)dioxol-5-yl-4-pyridin-2-yl-1H-imidazol-2-yl)benzamide co-treated with FGF2 protein] results in decreased expression of ENO1 protein (PMID 37664457)
- [NOG protein co-treated with trichostatin A co-treated with dorsomorphin co-treated with 4-(5-benzo(1,3)dioxol-5-yl-4-pyridin-2-yl-1H-imidazol-2-yl)benzamide] results in increased expression of ENO1 mRNA (PMID 27188386)
- [NOG protein co-treated with Valproic Acid co-treated with dorsomorphin co-treated with 4-(5-benzo(1,3)dioxol-5-yl-4-pyridin-2-yl-1H-imidazol-2-yl)benzamide] results in increased expression of ENO1 mRNA (PMID 27188386)
- [NOG protein co-treated with Phenylmercuric Acetate co-treated with dorsomorphin co-treated with 4-(5-benzo(1,3)dioxol-5-yl-4-pyridin-2-yl-1H-imidazol-2-yl)benzamide] results in decreased expression of ENO2 mRNA (PMID 27188386)
- [NOG protein co-treated with trichostatin A co-treated with dorsomorphin co-treated with 4-(5-benzo(1,3)dioxol-5-yl-4-pyridin-2-yl-1H-imidazol-2-yl)benzamide] results in decreased expression of ENO2 mRNA (PMID 27188386)
- [NOG protein co-treated with Valproic Acid co-treated with dorsomorphin co-treated with 4-(5-benzo(1,3)dioxol-5-yl-4-pyridin-2-yl-1H-imidazol-2-yl)benzamide] results in decreased expression of ENO2 mRNA (PMID 27188386)
- [NOG protein co-treated with p-Chloromercuribenzoic Acid co-treated with dorsomorphin co-treated with 4-(5-benzo(1,3)dioxol-5-yl-4-pyridin-2-yl-1H-imidazol-2-yl)benzamide] results in decreased expression of ENO3 mRNA (PMID 27188386)
- [NOG protein co-treated with Phenylmercuric Acetate co-treated with dorsomorphin co-treated with 4-(5-benzo(1,3)dioxol-5-yl-4-pyridin-2-yl-1H-imidazol-2-yl)benzamide] results in decreased expression of ENO3 mRNA (PMID 27188386)
- [NOG protein co-treated with trichostatin A co-treated with dorsomorphin co-treated with 4-(5-benzo(1,3)dioxol-5-yl-4-pyridin-2-yl-1H-imidazol-2-yl)benzamide] results in decreased expression of ENO3 mRNA (PMID 27188386)
- [NOG protein co-treated with Valproic Acid co-treated with dorsomorphin co-treated with 4-(5-benzo(1,3)dioxol-5-yl-4-pyridin-2-yl-1H-imidazol-2-yl)benzamide] results in decreased expression of ENO3 mRNA (PMID 27188386)
- [NOG protein co-treated with trichostatin A co-treated with dorsomorphin co-treated with 4-(5-benzo(1,3)dioxol-5-yl-4-pyridin-2-yl-1H-imidazol-2-yl)benzamide] results in increased expression of ENOSF1 mRNA (PMID 27188386)
- [NOG protein co-treated with Valproic Acid co-treated with dorsomorphin co-treated with 4-(5-benzo(1,3)dioxol-5-yl-4-pyridin-2-yl-1H-imidazol-2-yl)benzamide] results in increased expression of ENOSF1 mRNA (PMID 27188386)
- [NOG protein co-treated with Panobinostat co-treated with dorsomorphin co-treated with 4-(5-benzo(1,3)dioxol-5-yl-4-pyridin-2-yl-1H-imidazol-2-yl)benzamide] results in increased expression of ENOX1 mRNA (PMID 27188386)
- [NOG protein co-treated with Phenylmercuric Acetate co-treated with dorsomorphin co-treated with 4-(5-benzo(1,3)dioxol-5-yl-4-pyridin-2-yl-1H-imidazol-2-yl)benzamide] results in increased expression of ENOX1 mRNA (PMID 27188386)
- [NOG protein co-treated with Valproic Acid co-treated with dorsomorphin co-treated with 4-(5-benzo(1,3)dioxol-5-yl-4-pyridin-2-yl-1H-imidazol-2-yl)benzamide] results in increased expression of ENOX1 mRNA (PMID 27188386)
- [NOG protein co-treated with Phenylmercuric Acetate co-treated with dorsomorphin co-treated with 4-(5-benzo(1,3)dioxol-5-yl-4-pyridin-2-yl-1H-imidazol-2-yl)benzamide] results in increased expression of ENPEP mRNA (PMID 27188386)
- [NOG protein co-treated with trichostatin A co-treated with dorsomorphin co-treated with 4-(5-benzo(1,3)dioxol-5-yl-4-pyridin-2-yl-1H-imidazol-2-yl)benzamide] results in increased expression of ENPEP mRNA (PMID 27188386)
- [NOG protein co-treated with Valproic Acid co-treated with dorsomorphin co-treated with 4-(5-benzo(1,3)dioxol-5-yl-4-pyridin-2-yl-1H-imidazol-2-yl)benzamide] results in increased expression of ENPP1 mRNA (PMID 27188386)
- [NOG protein co-treated with Vorinostat co-treated with dorsomorphin co-treated with 4-(5-benzo(1,3)dioxol-5-yl-4-pyridin-2-yl-1H-imidazol-2-yl)benzamide] results in increased expression of ENPP1 mRNA (PMID 27188386)
- [NOG protein co-treated with Panobinostat co-treated with dorsomorphin co-treated with 4-(5-benzo(1,3)dioxol-5-yl-4-pyridin-2-yl-1H-imidazol-2-yl)benzamide] results in increased expression of ENPP2 mRNA (PMID 27188386)
- [NOG protein co-treated with trichostatin A co-treated with dorsomorphin co-treated with 4-(5-benzo(1,3)dioxol-5-yl-4-pyridin-2-yl-1H-imidazol-2-yl)benzamide] results in increased expression of ENPP2 mRNA (PMID 27188386)
- [NOG protein co-treated with Valproic Acid co-treated with dorsomorphin co-treated with 4-(5-benzo(1,3)dioxol-5-yl-4-pyridin-2-yl-1H-imidazol-2-yl)benzamide] results in increased expression of ENPP2 mRNA (PMID 27188386)
- [NOG protein co-treated with Phenylmercuric Acetate co-treated with dorsomorphin co-treated with 4-(5-benzo(1,3)dioxol-5-yl-4-pyridin-2-yl-1H-imidazol-2-yl)benzamide] results in decreased expression of ENPP4 mRNA (PMID 27188386)
- [NOG protein co-treated with trichostatin A co-treated with dorsomorphin co-treated with 4-(5-benzo(1,3)dioxol-5-yl-4-pyridin-2-yl-1H-imidazol-2-yl)benzamide] results in decreased expression of ENPP4 mRNA (PMID 27188386)
- [NOG protein co-treated with Phenylmercuric Acetate co-treated with dorsomorphin co-treated with 4-(5-benzo(1,3)dioxol-5-yl-4-pyridin-2-yl-1H-imidazol-2-yl)benzamide] results in decreased expression of ENPP5 mRNA (PMID 27188386)
- [NOG protein co-treated with mercuric bromide co-treated with dorsomorphin co-treated with 4-(5-benzo(1,3)dioxol-5-yl-4-pyridin-2-yl-1H-imidazol-2-yl)benzamide] results in increased expression of ENSA mRNA (PMID 27188386)
- [NOG protein co-treated with Phenylmercuric Acetate co-treated with dorsomorphin co-treated with 4-(5-benzo(1,3)dioxol-5-yl-4-pyridin-2-yl-1H-imidazol-2-yl)benzamide] results in increased expression of ENSA mRNA (PMID 27188386)
- [NOG protein co-treated with Valproic Acid co-treated with dorsomorphin co-treated with 4-(5-benzo(1,3)dioxol-5-yl-4-pyridin-2-yl-1H-imidazol-2-yl)benzamide] results in increased expression of ENSA mRNA (PMID 27188386)
